Pathway: L-leucine biosynthesis
Organism: Aliivibrio salmonicida (strain LFI1238) (Vibrio salmonicida (strain LFI1238))

Class: Amino-acid biosynthesis

Sub-pathway: L-leucine from 3-methyl-2-oxobutanoate
Step 1 of 4: 2-isopropylmalate synthase, gene leuA (VSAL_I0377), UniProt B6ELK0, EC 2.3.3.13
  3-methyl-2-oxobutanoate + acetyl-CoA + H2O = (2S)-2-isopropylmalate + CoA + H(+) [RHEA:21524]
  Cofactors: Mn(2+)
  Location: Cytoplasm
  Function: Catalyzes the condensation of the acetyl group of acetyl-CoA with 3-methyl-2-oxobutanoate (2-ketoisovalerate) to form 3-carboxy-3-hydroxy-4-methylpentanoate (2-isopropylmalate).
  Evidence for the pathway: by sequence model
Step 2 of 4: 3-isopropylmalate dehydratase large subunit, gene leuC (VSAL_I0375), UniProt B6ELJ8, EC 4.2.1.33
  (2R,3S)-3-isopropylmalate = (2S)-2-isopropylmalate [RHEA:32287]
  Cofactors: [4Fe-4S] cluster
  Evidence for the pathway: by sequence model
Step 2 of 4: 3-isopropylmalate dehydratase small subunit, gene leuD (VSAL_I0374), UniProt B6ELJ7, EC 4.2.1.33
  (2R,3S)-3-isopropylmalate = (2S)-2-isopropylmalate [RHEA:32287]
  Evidence for the pathway: by sequence model
